ABLIM2: innate immunity interactions
Curated in InnateDB. Organism: Homo sapiens.

ABLIM2 interacts with EGR1 (physical association; ABLIM2 dna). chromatin immunoprecipitation assay, lymphocyte, chronic myeloid leukemia cell line, PMID 20690147